MNXR205294: reaction in the MetaNetX namespace

Reaction: 4,4-dimethyl-5-alpha-cholesta-8,14-dien-3-beta-ol (MNXM1555841) + formate (MNXM39) + NADP(+) (MNXM5) + H2O (WATER) = O2 (MNXM735438) + NADPH (MNXM738702) + 32-oxo-24,25-dihydrolanosterol (MNXM739722)
Mass and charge balanced.
Compounds:
- 4,4-dimethyl-5-alpha-cholesta-8,14-dien-3-beta-ol (MNXM1555841; hmdb:HMDB0304160), C29H48O, charge 0, SMILES CC(C)CCCC(C)C1CC=C2C3=C(CCC21C)C1(C)CCC(O)C(C)(C)C1CC3
- formate (MNXM39; chebi:15740), CHO2, charge -1, SMILES [H]C(=O)[O-]
- NADP(+) (MNXM5; chebi:58349), C21H25N7O17P3, charge -3, SMILES NC(=O)C1=CC=C[N+]([C@@H]2O[C@H](COP(=O)([O-])OP(=O)([O-])OC[C@H]3O[C@@H](N4C=NC5=C4N=CN=C5N)[C@H](OP(=O)([O-])[O-])[C@@H]3O)[C@@H](O)[C@H]2O)=C1
- H2O (WATER; mnx:WATER), H2O, charge 0, SMILES [H]O[H]
- O2 (MNXM735438; chebi:15379), O2, charge 0, SMILES O=O
- NADPH (MNXM738702; chebi:57783), C21H26N7O17P3, charge -4, SMILES NC(=O)C1=CN([C@@H]2O[C@H](COP(=O)([O-])OP(=O)([O-])OC[C@H]3O[C@@H](N4C=NC5=C4N=CN=C5N)[C@H](OP(=O)([O-])[O-])[C@@H]3O)[C@@H](O)[C@H]2O)C=CC1
- 32-oxo-24,25-dihydrolanosterol (MNXM739722; chebi:87060), C30H50O2, charge 0, SMILES CC(C)CCC[C@@H](C)[C@H]1CC[C@@]2(C=O)C3=C(CC[C@]12C)[C@@]1(C)CC[C@H](O)C(C)(C)[C@@H]1CC3

The same reaction in each source database:
- VMH HMR_1539: O2 + Nicotinamide adenine dinucleotide phosphate - reduced + 4,4-Dimethyl-14Alpha-Formyl-5Alpha-Cholest-8-En-3Beta-Ol => Water + Nicotinamide adenine dinucleotide phosphate + Formate + 4,4-Dimethyl-5Alpha-Cholesta-8,14-Dien-3Beta-Ol
